Igtp: innate immunity interactions
Curated in InnateDB. Organism: Mus musculus.

Complex of 4 interactors (physical association; Igtp dna). chromatin immunoprecipitation assay, fibroblast, embryonic fibroblast cell line, PMID 24413774
Iigp1 interacts with Igtp (physical association; Igtp dna). two hybrid, PMID 18772884; pull down, fibroblast, embryonic fibroblast cell line, PMID 18772884; anti bait coimmunoprecipitation, fibroblast, embryonic fibroblast cell line, PMID 18772884
Stat1 interacts with Igtp (physical association; Igtp dna). chromatin immunoprecipitation assay, fibroblast, embryonic fibroblast cell line, PMID 24413774
Stat4 interacts with Igtp (transcriptional regulation; Igtp dna). chromatin immunoprecipitation array, CD4-positive helper T cell, PMID 19710469
Tgtp1 interacts with Igtp (physical association). anti bait coimmunoprecipitation, fibroblast, embryonic fibroblast cell line, PMID 21757726